A compound

## Properties
- Formula: C6H5O2
- Exact mass: 109.0290
- Mol weight: 109.10

This compound is o-Benzosemiquinone.
KEGG compound C05060
Also called: 2-Hydroxyphenoxy radical

## Cross-references
- PubChem: 7518
- NIKKAJI: J520.002D
